Class: G protein-coupled receptor

Ligands:
1. Approved drug: vorapaxar (antagonist, selective; pKi 8.1; human; PMID 18447380)
2. F16357 (agonist; pIC50 5.2; human)
3. TFLLR-NH2 (agonist, full agonist, selective; pEC50 5.4; human; PMID 9315351)
4. [3H]haTRAP (agonist; pKd 7.8; human; PMID 9203642)
5. RWJ-56110 (antagonist, selective; pIC50 6.4; human; PMID 10535908)
6. SCH-79797 (antagonist, selective; pIC50 7.2; human; PMID 11020444)
7. atopaxar (antagonist, selective; pIC50 7.7; human; PMID 21300059)

Rank order of potency: thrombin, activated protein C, matrix metalloproteinase 1, matrix metalloproteinase 13 (Human)
Rank order of potency: thrombin, activated protein C, matrix metalloproteinase 1, matrix metalloproteinase 13 (Mouse)
Rank order of potency: thrombin, activated protein C, matrix metalloproteinase 1, matrix metalloproteinase 13 (Rat)

Target: PAR1
Family: Proteinase-activated receptors
Genes: human F2R; mouse F2r; rat F2r